Organism: Pongo abelii (Sumatran orangutan) (Pongo pygmaeus abelii)

Sub-pathway: L-serine from 3-phospho-D-glycerate
Step 1 of 3: D-3-phosphoglycerate dehydrogenase, gene PHGDH, UniProt Q5R7M2, EC 1.1.1.95, 1.1.1.399, 1.1.1.37
  (2R)-3-phosphoglycerate + NAD(+) = 3-phosphooxypyruvate + NADH + H(+) [RHEA:12641]
  (R)-2-hydroxyglutarate + NAD(+) = 2-oxoglutarate + NADH + H(+) [RHEA:49612]
  (S)-malate + NAD(+) = oxaloacetate + NADH + H(+) [RHEA:21432]
  Function: Catalyzes the reversible oxidation of 3-phospho-D-glycerate to 3-phosphonooxypyruvate, the first step of the phosphorylated L-serine biosynthesis pathway. Also catalyzes the reversible oxidation of 2-hydroxyglutarate to 2-oxoglutarate and the reversible oxidation of (S)-malate to oxaloacetate.
Step 3 of 3: Phosphoserine phosphatase, gene PSPH, UniProt Q5RB83, EC 3.1.3.3
  O-phospho-L-serine + H2O => L-serine + phosphate [RHEA:21208]
  O-phospho-D-serine + H2O => D-serine + phosphate [RHEA:24873]
  Cofactors: Mg(2+)
  Location: Cytoplasm, cytosol
  Function: Catalyzes the last irreversible step in the biosynthesis of L-serine from carbohydrates, the dephosphorylation of O-phospho-L-serine to L-serine. L-serine can then be used in protein synthesis, to produce other amino acids, in nucleotide metabolism or in glutathione synthesis, or can be racemized to D-serine, a neuromodulator. May also act on O-phospho-D-serine.
  Evidence for the pathway: by similarity

Pathway: L-serine biosynthesis (amino-acid biosynthesis) in Pongo abelii (Sumatran orangutan) (Pongo pygmaeus abelii).
